Deactivation of photoactivated S opsin (OPN1SW) by opsin kinase GRK7 and C-arrestin (ARR3) in cone photoreceptors (Human)
Organism: Homo sapiens
Type: Gene Ontology causal activity model
Gene products: ARR3, GNAT2, GRK7, OPN1SW

Steps, upstream to downstream:
1. G protein-coupled receptor kinase activity, enabled by GRK7 [direct assay: PMID 15773913]
   input: OPN1SW [PMID 12601058]
   occurs in: photoreceptor outer segment (part of retinal cone cell) [PMID 12601058]
   part of: negative regulation of opsin-mediated signaling pathway (part of desensitization of G protein-coupled receptor signaling pathway (part of photoresponse recovery)) [PMID 12601058]
   provides input for step 2 (ARR3 protein sequestering activity) [curator inference: PMID 12601058]
2. protein sequestering activity, enabled by ARR3 [sequence similarity: GO_REF:0000024]
   input: OPN1SW [GO_REF:0000024]
   occurs in: photoreceptor outer segment (part of retinal cone cell) [GO_REF:0000024]
   part of: negative regulation of opsin-mediated signaling pathway (part of desensitization of G protein-coupled receptor signaling pathway (part of photoresponse recovery)) [PMID 37268727]
   directly negatively regulates (-) step 3 (OPN1SW G protein-coupled photoreceptor activity) [sequence similarity: GO_REF:0000024]
3. G protein-coupled photoreceptor activity, enabled by OPN1SW [sequence similarity: GO_REF:0000024]
   input: GNAT2 [GO_REF:0000024]
   occurs in: cone photoreceptor disc membrane (part of retinal cone cell) [PMID 31380578]
   part of: transducin-mediated opsin signaling pathway (part of absorption of visible light (part of visual perception)) [GO_REF:0000024]